PLXNC1: innate immunity interactions
Curated in InnateDB. Organism: Homo sapiens.

SEMA7A interacts with PLXNC1 (physical association). isothermal titration calorimetry, PMID 20727575